Receptor: PTCH1
Organism: Homo sapiens
Protein name: Protein patched homolog 1

Ligands in cell-cell communication lists:
1. SHH (Sonic hedgehog protein): listed by Baccin 2019 (via LIANA), CellCall (via LIANA), CellTalkDB, Cellinker (via LIANA), ConnectomeDB2025, EMBRACE (via LIANA), HPMR (via LIANA), ICELLNET (via LIANA), ICELLNET v2, Kirouac 2010 (via LIANA), LRdb, NicheNet v1, NicheNet v2, OmniPath ligrecextra, Ramilowski 2015, Raredon 2019, connectomeDB2020, iTALK; secreted ligand; inferred from the human pair; literature supported; inhibition; SHH; PMID 27647915, 9811851, 16867986, 10050855, 29954986, 14556242, 30139912, 31548691, 21339334, 20083481, 16282375, 31555730, 29995851, 15618519, 30613383, 31127104, 19561609, 23331499, 8906787
2. IHH (Indian hedgehog protein): listed by Baccin 2019 (via LIANA), CellTalkDB, Cellinker (via LIANA), ConnectomeDB2025, EMBRACE (via LIANA), ICELLNET (via LIANA), ICELLNET v2, Kirouac 2010 (via LIANA), LRdb, NicheNet v1, NicheNet v2, OmniPath ligrecextra, Qiao 2014, Ramilowski 2015, connectomeDB2020, iTALK; secreted ligand; inferred from the human pair; literature supported; inhibition; PMID 29274272, 11562786, 9811851, 10050855, 8662546, 19399989, 20083481, 23331499
3. DHH (Desert hedgehog protein): listed by Baccin 2019 (via LIANA), CellTalkDB, Cellinker (via LIANA), ConnectomeDB2025, EMBRACE (via LIANA), Kirouac 2010 (via LIANA), LRdb, NicheNet v1, NicheNet v2, OmniPath ligrecextra, Ramilowski 2015, connectomeDB2020, iTALK; secreted ligand; inferred from the human pair; literature supported; predicted; stimulation; PMID 9811851, 10050855, 19399989, 20083481, 23331499, 8906787
4. ADAM17 (Disintegrin and metalloproteinase domain-containing protein 17): listed by NicheNet v1; predicted
5. BOC (Brother of CDO): listed by NicheNet v2
6. COL18A1 (Collagen alpha-1(XVIII) chain): listed by NicheNet v1; predicted
7. GPC6 (Glypican-6): listed by NicheNet v2
8. HLA-A (HLA class I histocompatibility antigen, A alpha chain): listed by NicheNet v1; predicted
9. ITGA4 (Integrin alpha-4): listed by NicheNet v1; predicted
10. ITGB1 (Integrin beta-1): listed by NicheNet v1; predicted
11. ITGB2 (Integrin beta-2): listed by NicheNet v1; predicted
12. ITGB7 (Integrin beta-7): listed by NicheNet v1; predicted
13. NTN1 (Netrin-1): listed by NicheNet v1; predicted
14. NTN3 (Netrin-3): listed by NicheNet v1; predicted
15. PLXNB2 (Plexin-B2): listed by NicheNet v1; predicted
16. SCUBE2 (Signal peptide, CUB and EGF-like domain-containing protein 2): listed by ConnectomeDB2025; inferred from the human pair; PMID 19480626
17. SLIT2 (Slit homolog 2 protein): listed by NicheNet v1; predicted